Organism: Homo sapiens

Ligands in cell-cell communication lists:
ACVR1B (Activin receptor type-1B): listed by HPMR (via LIANA); most lists have ligand and receptor the other way round
ACVR2A (Activin receptor type-2A): listed by HPMR (via LIANA); most lists have ligand and receptor the other way round
FST (Follistatin): listed by OmniPath ligrecextra; inhibition; PMID 16198295, 24627466, 7887917, 22267736, 17409095, 22037168

Receptor: INHBA
Protein name: Inhibin beta A chain